Candidate Caenorhabditis elegans genes, from OCR of the figure and alias matching: tax-2, tax-4, npr-1, glb-5, daf-2, daf-16

Caption: Schematic model of the pathway leading to CO2 avoidance in C. elegans CO2 avoidance is mediated by the cGMP signalling pathway molecules TAX-2 and TAX-4 expression in the BAG neurons. The avoidance behaviour is also modulated by the neuropeptide Y receptor NPR-1, by the neuronal globin domain protein GLB-5, and by the insulin and TGF-β starvation pathways.
Paper: Sensing, physiological effects and molecular response to elevated CO2 levels in eukaryotes. Kfir Sharabi, et al. J Cell Mol Med. 2009 Nov-Dec;13(11-12):4304-4318. PMC4515048, F4
Pathway figure: Schematic model of the pathway leading to CO2 avoidance in C
